Organism: Chlorobaculum tepidum (strain ATCC 49652 / DSM 12025 / NBRC 103806 / TLS) (Chlorobium tepidum)

Sub-pathway: sulfite from sulfate
Step 1 of 3: Sulfate adenylyltransferase, gene sat (CT0862), UniProt Q8KE30, EC 2.7.7.4
  sulfate + ATP + H(+) = adenosine 5'-phosphosulfate + diphosphate [RHEA:18133]
  Evidence for the pathway: by sequence model

Pathway: hydrogen sulfide biosynthesis (sulfur metabolism) in Chlorobaculum tepidum (strain ATCC 49652 / DSM 12025 / NBRC 103806 / TLS) (Chlorobium tepidum).
